Reaction: H2O + p-Nitrophenyl dodecanoate <-> Dodecanoate + p-Nitrophenol (SABIO-RK)
MetaNetX Reaction: MNXR133083

Alicyclobacillus acidocaldarius: carboxylesterase (EC 3.1.1.1). Source: Residues at the active site of the esterase 2 from Alicyclobacillus acidocaldarius involved in substrate specificity and catalytic activity at high temperature (PMID 11447219).
  - H2O + p-Nitrophenyl dodecanoate => p-Nitrophenol + Dodecanoate
  - p-Nitrophenyl dodecanoate + H2O => p-Nitrophenol + Dodecanoate
  - p-Nitrophenyl dodecanoate + H2O => p-Nitrophenol + Dodecanoate; rate law Michaelis-Menten; recombinant; pH 7.1, 70 °C; Km(p-Nitrophenyl dodecanoate) 1.9e-05 M, kcat 390 s^-1, kcat/Km(p-Nitrophenyl dodecanoate) 2.1e+07 M^-1 s^-1
Alicyclobacillus acidocaldarius: carboxylesterase (EC 3.1.1.1), Q7M0L6. Source: A substrate-induced switch in the reaction mechanism of a thermophilic esterase: kinetic evidences and structural basis (PMID 14617621).
  - p-Nitrophenyl dodecanoate + H2O => Dodecanoate + p-Nitrophenol; rate law Michaelis-Menten; recombinant; pH 7.1, 70 °C; concentration(p-Nitrophenyl dodecanoate) 0 to 0.00016 M, Km(p-Nitrophenyl dodecanoate) 4.3e-06 ± 6e-07 M, kcat 340 ± 4 s^-1, Vmax 0.01 katal g^-1, kcat/Km(p-Nitrophenyl dodecanoate) 7.8e+07 ± 8e+06 M^-1 s^-1
  - p-Nitrophenyl dodecanoate + H2O => p-Nitrophenol + Dodecanoate
  - H2O + p-Nitrophenyl dodecanoate => p-Nitrophenol + Dodecanoate
  - p-Nitrophenyl dodecanoate + H2O => Dodecanoate + p-Nitrophenol
  - H2O + p-Nitrophenyl dodecanoate => Dodecanoate + p-Nitrophenol
  - H2O + p-Nitrophenyl dodecanoate => Dodecanoate + p-Nitrophenol; rate law Michaelis-Menten; recombinant; pH 7.1, 25 °C; kcat 30 s^-1, kcat/Km(p-Nitrophenyl dodecanoate) 1e+07 M^-1 s^-1, concentration(p-Nitrophenyl dodecanoate) 0 to 0.00016 M, Km(p-Nitrophenyl dodecanoate) 3e-06 ± 4e-07 M, Vmax 0.00085 katal g^-1
  - H2O + p-Nitrophenyl dodecanoate => Dodecanoate + p-Nitrophenol; rate law Michaelis-Menten; recombinant; pH 7.1, 30 °C; kcat/Km(p-Nitrophenyl dodecanoate) 1.2e+07 M^-1 s^-1, Vmax 0.00105 katal g^-1, concentration(p-Nitrophenyl dodecanoate) 0 to 0.00016 M, Km(p-Nitrophenyl dodecanoate) 2.8e-06 ± 1.5e-06 M, kcat 37 s^-1
  - H2O + p-Nitrophenyl dodecanoate => p-Nitrophenol + Dodecanoate; rate law Michaelis-Menten; recombinant; pH 7.1, 35 °C; Vmax 0.001267 katal g^-1, Km(p-Nitrophenyl dodecanoate) 3.5e-06 ± 1.5e-07 M, concentration(p-Nitrophenyl dodecanoate) 0 to 0.00016 M, kcat 45 s^-1, kcat/Km(p-Nitrophenyl dodecanoate) 1.4e+07 M^-1 s^-1
  - H2O + p-Nitrophenyl dodecanoate => p-Nitrophenol + Dodecanoate; rate law Michaelis-Menten; recombinant; pH 7.1, 45 °C; Km(p-Nitrophenyl dodecanoate) 3.9e-06 ± 3e-07 M, kcat/Km(p-Nitrophenyl dodecanoate) 2.1e+07 M^-1 s^-1, Vmax 0.002583 katal g^-1, concentration(p-Nitrophenyl dodecanoate) 0 to 0.00016 M, kcat 85 s^-1
  - H2O + p-Nitrophenyl dodecanoate => Dodecanoate + p-Nitrophenol; rate law Michaelis-Menten; recombinant; pH 7.1, 55 °C; kcat/Km(p-Nitrophenyl dodecanoate) 2.9e+07 M^-1 s^-1, concentration(p-Nitrophenyl dodecanoate) 0 to 0.00016 M, Vmax 0.00345 katal g^-1, Km(p-Nitrophenyl dodecanoate) 4e-06 ± 2e-07 M, kcat 118 s^-1
  - p-Nitrophenyl dodecanoate + H2O => Dodecanoate + p-Nitrophenol; rate law Michaelis-Menten; recombinant; pH 7.1, 65 °C; kcat 205 s^-1, Km(p-Nitrophenyl dodecanoate) 4.1e-06 ± 3.5e-07 M, kcat/Km(p-Nitrophenyl dodecanoate) 5e+07 M^-1 s^-1, concentration(p-Nitrophenyl dodecanoate) 0 to 0.00016 M, Vmax 0.005667 katal g^-1
  - H2O + p-Nitrophenyl dodecanoate => p-Nitrophenol + Dodecanoate; rate law Michaelis-Menten; recombinant; pH 7.1, 72.5 °C; kcat 333 s^-1, Vmax 0.009667 katal g^-1, concentration(p-Nitrophenyl dodecanoate) 0 to 0.00016 M, Km(p-Nitrophenyl dodecanoate) 4.6e-06 ± 5e-07 M, kcat/Km(p-Nitrophenyl dodecanoate) 7.2e+07 M^-1 s^-1
  - p-Nitrophenyl dodecanoate + H2O => p-Nitrophenol + Dodecanoate; rate law Michaelis-Menten; recombinant; pH 7.1, 75 °C; concentration(p-Nitrophenyl dodecanoate) 0 to 0.00016 M, kcat 327 s^-1, kcat/Km(p-Nitrophenyl dodecanoate) 7e+07 M^-1 s^-1, Km(p-Nitrophenyl dodecanoate) 4.7e-06 ± 3e-07 M, Vmax 0.0095 katal g^-1
  - p-Nitrophenyl dodecanoate + H2O => p-Nitrophenol + Dodecanoate; rate law Michaelis-Menten; recombinant; pH 7.1, 77.5 °C; concentration(p-Nitrophenyl dodecanoate) 0 to 0.00016 M, Km(p-Nitrophenyl dodecanoate) 4.9e-06 ± 2e-07 M, kcat 333 s^-1, kcat/Km(p-Nitrophenyl dodecanoate) 6.8e+07 M^-1 s^-1, Vmax 0.009667 katal g^-1
Ideonella sakaiensis: Carboxylic ester hydrolases (EC 3.1.1), ISF6_4831 (A0A0K8P6T7). Source: Structural and functional characterization of polyethylene terephthalate hydrolase from Ideonella sakaiensis (PMID 30502092).
  - p-Nitrophenyl dodecanoate + H2O => Dodecanoate + p-Nitrophenol; recombinant; pH 8, 30 °C; concentration(p-Nitrophenyl dodecanoate) 5e-05 to 0.0005 M, kcat/Km(p-Nitrophenyl dodecanoate) 6.71e+05 M^-1 s^-1, Km(p-Nitrophenyl dodecanoate) 0.002283 M, kcat 1531 s^-1, concentration(unknown compound) 7e-06 M
Lactococcus lactis subsp. cremoris: carboxylesterase (EC 3.1.1.1), estA (A2RMI9). Source: Intracellular esterase from Lactobacillus casei LILA: nucleotide sequencing, purification, and characterization (PMID 12741535).
  - p-Nitrophenyl dodecanoate + H2O => Dodecanoate + p-Nitrophenol; recombinant; pH 7.5, 30 °C; concentration(p-Nitrophenyl dodecanoate) 3.9e-06 to 0.004 M, Vmax/Km(p-Nitrophenyl dodecanoate) 4 l g^-1 s^-1, Vmax 1.517e-05 mol s^-1 g^-1, concentration(unknown compound) 0.00017 to 0.0022 mg/ml, Km(p-Nitrophenyl dodecanoate) 3.8e-06 M